N(4)-{alpha-D-Man-(1->2)-alpha-D-Man-(1->3)-[alpha-D-Man-(1->2)-alpha-D-Man-(1->3)-[alpha-D-Man-(1->2)-alpha-D-Man-(1->6)]-alpha-D-Man-(1->6)]-beta-D-Man-(1->4)-beta-D-GlaNAc-(1->4)-beta-D-GlcNAc}-L-asparaginyl-[protein] (N-glucan mannose isomer 8A1,2,3B1,2) (cpd42614) in ModelSEED biochemistry

Formed in:
- H2O + N-{alpha-Glc-(1->3)-alpha-Man-(1->2)-alpha-Man-(1->2)-alpha-Man-(1->3)-[alpha-Man-(1->2)-alpha-Man-(1->3)-[alpha-Man-(1->2)-alpha-Man-(1->6)]-alpha-Man-(1->6)]-beta-Man-(1->4)-beta-GlcNAc-(1->4)-beta-GlcNAc}-L-asparaginyl-[protein] <=> alpha-D-glucosyl-(1->3)-D-mannopyranose + N(4)-{alpha-D-Man-(1->2)-alpha-D-Man-(1->3)-[alpha-D-Man-(1->2)-alpha-D-Man-(1->3)-[alpha-D-Man-(1->2)-alpha-D-Man-(1->6)]-alpha-D-Man-(1->6)]-beta-D-Man-(1->4)-beta-D-GlaNAc-(1->4)-beta-D-GlcNAc}-L-asparaginyl-[protein] (N-glucan mannose isomer 8A1,2,3B1,2) (rxn53769)
- H2O + N(4)-(alpha-D-Man-(1->2)-alpha-D-Man-(1->2)-alpha-D-Man-(1->3)-[alpha-D-Man-(1->2)-alpha-D-Man-(1->3)-[alpha-D-Man-(1->2)-alpha-D-Man-(1->6)]-alpha-D-Man-(1->6)]-beta-D-Man-(1->4)-beta-D-GlcNAc-(1->4)-alpha-D-GlcNAc)-L-asparaginyl-[protein] (N-glucan mannose isomer 9A1,2,3B1,2,3) <=> beta-D-Mannose + N(4)-{alpha-D-Man-(1->2)-alpha-D-Man-(1->3)-[alpha-D-Man-(1->2)-alpha-D-Man-(1->3)-[alpha-D-Man-(1->2)-alpha-D-Man-(1->6)]-alpha-D-Man-(1->6)]-beta-D-Man-(1->4)-beta-D-GlaNAc-(1->4)-beta-D-GlcNAc}-L-asparaginyl-[protein] (N-glucan mannose isomer 8A1,2,3B1,2) (rxn54008)
Consumed in:
- H2O + N(4)-{alpha-D-Man-(1->2)-alpha-D-Man-(1->3)-[alpha-D-Man-(1->2)-alpha-D-Man-(1->3)-[alpha-D-Man-(1->2)-alpha-D-Man-(1->6)]-alpha-D-Man-(1->6)]-beta-D-Man-(1->4)-beta-D-GlaNAc-(1->4)-beta-D-GlcNAc}-L-asparaginyl-[protein] (N-glucan mannose isomer 8A1,2,3B1,2) <=> beta-D-Mannose + N(4)-(alpha-D-Man-(1->2)-alpha-D-Man-(1->3)-[alpha-D-Man-(1->2)-alpha-D-Man-(1->3)-[alpha-D-Man-(1->6)]-alpha-D-Man-(1->6)]-beta-D-Man-(1->4)-beta-D-GlcNAc-(1->4)-beta-D-GlcNAc)-L-asparaginyl-[protein] (N-glucan mannose isomer 7A1,2,3B2) (rxn54009)